A biochemical reaction

Equation
ATP + dCDP <=> ADP + dCTP

Compounds
* ATP (C00002, C10H16N5O13P3)
* ADP (C00008, C10H15N5O10P2)
* dCTP (C00458, C9H16N3O13P3)
* dCDP (C00705, C9H15N3O10P2)

Substrate-product pairs
* ATP / ADP (RC00002)
* dCTP / dCDP (RC00002)

Pathways
* Pyrimidine metabolism (map00240)
* Metabolic pathways (map01100)
* Nucleotide metabolism (map01232)

Modules
* Deoxyribonucleotide biosynthesis, ADP/GDP/CDP/UDP => dATP/dGTP/dCTP/dUTP (M00053)

The reaction described above: ATP:dCDP phosphotransferase
KEGG reaction R02326

Enzymes
* nucleoside-diphosphate kinase (EC 2.7.4.6)

Orthologs
* nucleoside-diphosphate kinase (ndk, NME, K00940): human NME6, NME7, NME1, NME2, NME3, NME4, NME1-NME2, NME5; budding yeast YNK1; Arabidopsis NDPK1, NDPK3, AT4G23900, NDPK2; E. coli ndk
* adenylate/nucleoside-diphosphate kinase (AK9, K18533): human AK9

Cross-references
* RHEA: 27681
